Subunit: SHOC2
Organism: Homo sapiens

Complexes listed under this subunit:
- NRAS, SHOC2 [PDB; PDB:9btm]
- SHOC2 x4 [PDB; PDB:7tyg, PDB:7t7a, PDB:7sd1]